tle3b (ZFIN:ZDB-GENE-990415-85)
GO-CAM causal activity model. Organism: Danio rerio.

Annotated activities:
- tle3b acts causally upstream of or within myeloid cell differentiation [mutant phenotype: PMID 18258796]